Merged mouse and rat network (mapped to human proteins) and overlapping Reactome pathways
Neuroplasticity pathways and protein-interaction networks are modulated by vortioxetine in rodents. Jessica A. Waller, et al. BMC Neurosci. 2017;18:56. PMC5543755, F4

Merged mouse and rat network (mapped to human proteins) and overlapping Reactome pathways. Genes are colored according to their Reactome pathway memberships (DLG4 is part of both ‘Interactions of neurexins and neuroligins at synapses’ and ‘Activation of Ca2+-permeable Kainate receptors’ pathways). The most prevalent Reactome pathways are shown. The network includes 13 (equal to 22%) of the proteins from the ‘Interactions of neurexins and neuroligins at synapses’ pathway, 6 (equal to 60%) of the proteins from the ‘Activation of Ca2+-permeable Kainate receptors’ pathway, 8 (equal to 50%) of the proteins from the ‘mTOR signaling’ pathway, and 7 (equal to 7%) of the proteins from the ‘Cargo recognition for clathrin-mediated endocytosis’ pathway. Reactome pathway annotations were filtered to include only reviewed human proteins from UniProt and protein-pathway associations with the evidence code “traceable author statement” (TAS)

Possible Homo sapiens genes, matched automatically to the figure's text: RRAGC, PREX2, RRAGD, NUBP2, CS, NUBPL, NARF, C2, CCKAR, NOS1, HABP4, DRD2, NTRK2, STAU1, ARC, FAR2, EPS15, EPN3, MTOR
